MNXR187520: reaction in the MetaNetX namespace

Reaction: 2-trans-(+)-abscisate + 2 Flavin + 3 H2O = 2 Reduced flavin + 2 O2 + trans-abscisic alcohol
Not balanced or not checked.

The same reaction in each source database:
- ModelSEED rxn47570: 2 O2 + 2 Reduced flavin + trans-ABA alcohol = 3 H2O + 3 H+ + 2 Flavin + 2-trans-ABA
